hsa-miR-7110-3p
Mus musculus, miRTarBase

Content: experimentally tested microRNA to target interactions; genes are those of the organism named

Weak evidence from HITS-CLIP聽, PMID 24038734 (7):
Rnf152, Zdhhc22, Baz2a, Mta3, Myo1f, Mc2r, Asah2
